Immune response to mRNA vaccines
Towards the future exploration of mucosal mRNA vaccines against emerging viral diseases; lessons from existing next-generation mucosal vaccine strategies. Sodiq A. Hameed, et al. NPJ Vaccines. 2022;7:71. PMC9239993, F3

a Innate Immune response to mRNA vaccines The delivery of the mRNA molecules into the cytosol is followed by the detection of the mRNA molecules by TLRs. Double-stranded RNA molecules co-delivered as impurities or produced from SAM or as secondary structures are additionally detected by RLRs (RIG-1, MDA-5). These drive cytokine and chemokine responses that recruit more innate cells to the injection site. Amplified interferon response can result in the activation of OAS/PKR whose signals impede translation, protein expression and antigen presentation. b Adaptive Immune response to mRNA vaccines. Following In vivo delivery of the mRNA vaccine, the mRNA molecules with the delivery vehicles are (1) uptaken by cells such as DCs at the site of injection by endocytosis with subsequent delivery into the endosomes. This is followed by (2) endosomal escape of the mRNA molecules into the cytosol and subsequent (3) translation in the cytosol to produce the encoded protein. The produced protein may be retained in the cytosol where it is subsequently channelled for (4,5,6) proteasomal-MHCI pathway which would eventually drive a CD8 T cell response. Some of the proteins may also become (7) membrane-bound and expressed on the surface or (8) secreted/shed. Some of the secreted or expressed proteins may be (9) recycled by endocytosis and subsequently channelled through the MHCII-restricted presentation to eventually drive CD4 T cell response. B-cell and T-cell responses occur by virtue of their interactions with the secreted or membrane-bound proteins and MHC-antigen complexes respectively. (10) These adaptive responses prevent infection and facilitate the elimination of the pathogen upon encounter through antibody production, cytokine release and cytotoxic activities.
